Pathway figure: Metabolic pathway construction for direct microbial synthesis of pentanol from glucose or glycerol
Paper: Controlled biosynthesis of odd-chain fuels and chemicals via engineered modular metabolic pathways. Hsien-Chung Tseng, et al. Proc Natl Acad Sci U S A. 2012 Oct 30;109(44):17925-17930. PMC3497732, F1

Caption: Metabolic pathway construction for direct microbial synthesis of pentanol from glucose or glycerol. (A) Nature has evolved an efficient way to supply structurally diverse compounds by initially forming a carbon skeleton from which a handful of bioactive compounds are generated. For example, the highly functionalized antimalarial drug Artemisinin and anticancer drug Taxol can be derived from the isoprenoids pathway; various antibiotics such as Tetracycline can be synthesized from the polyketides pathway; and precursors for synthesis of various amino acids can be supplied from the tricarboxylic acid cycle (TCA). (B) The pentanol biosynthetic pathway consists of three modules, each of which was validated separately and then assembled together. Genes in red and italics were overexpressed from inducible plasmids. (C) An enzyme toolkit was established and used to analyze the pentanol biosynthetic pathway by channeling membrane-impermeable CoA-tagged metabolite intermediates to membrane-permeable free acids, allowing for extracellular detection by HPLC. Similarly, certain free carboxylic acids can be activated with an adduct of a CoA tag using the enzyme toolkit and channeled into the pentanol pathway. (D) Tailor-made synthesis of various odd-chain chemicals can be achieved through particular combinations of the pathway and toolkit enzymes.
